# paracrine signaling
Organism: Homo sapiens
Source: GO Intercell, mainclass

Members (7):
1. CD34, CGAS, FGF2, PDGFB, PGR, SERPINB3, TNFSF11